Organism: Saccharomyces cerevisiae S288C
EC: 1.3.1.76, 4.99.1.4
General function: Involved in binding
Specific function: Catalyzes the conversion of precorrin-2 into siroheme. This reaction consist of the NAD-dependent oxidation of precorrin- 2 into sirohydrochlorin and its subsequent ferrochelation into siroheme

Reactions
NADP + Precorrin-2 => Sirohydrochlorin + NADPH + hydron
Sirohydrochlorin + Iron(2+) => hydron + Siroheme

Pathways
Porphyrin and chlorophyll metabolism (ec00860)

Metabolites
NAD; NADH; Sirohydrochlorin; Iron(2+); NAD(+); NADPH; NADP; hydron; Siroheme; Precorrin-2

Gene Ontology
Function: catalytic activity; binding
Process: metabolic process; nitrogen compound metabolic process; tetrapyrrole metabolic process; porphyrin metabolic process; porphyrin biosynthetic process

References
PMID 2408020, PMID 7813418, PMID 10051442, PMID 11980703

Protein: Siroheme biosynthesis protein MET8 (MET8, YBR213W, UniProt P15807); also called Precorrin-2 dehydrogenase, Sirohydrochlorin ferrochelatase